Text mining of the figure suggests these Homo sapiens genes: LINC01010, STAT3, STAT1

Caption: Schematic representation of tumor microenvironment model with function of Linc01010-mitogen-activated protein kinase kinase 6-programmed death-ligand 1 with breast cancer cells and natural killer cells. We investigated the mechanism of long chain non-coding RNA Linc01010 when provoked by Chidamide with mitogen-activated protein kinase kinase 6 interaction, and its ability to induce the p38-mitogen-activated protein kinases pathway, resulting in an increase in downstream programmed death-ligand 1 (PD-L1). The increase of PD-L1 reduced the secretion of tumor necrosis factor-related apoptosis-inducing ligand by natural killer cells in the tumor microenvironment through programmed death-1, and ultimately moderated the pharmacological effect of Chidamide on breast cancer cells. The results obtained from this study can provide a strong basis for enhancing the effectiveness of current anti-breast cancer medications and identifying new targets for drug resistance. CHid: Chidamide; MAPK: Mitogen-activated protein kinases; MKK6: Mitogen-activated protein kinase kinase 6; NK: Natural killer; PD-L1: Programmed death-ligand 1; PD-1: Programmed death-1; TRAIL: Tumor necrosis factor-related apoptosis-inducing ligand
Paper: Immune regulation of Chidamide-induced Linc01010 accumulation in breast cancer cell death. Han Han, et al. World J Clin Oncol. 2025 Nov 24;16(11). PMC12678972, F6
Pathway figure: Tumor microenvironment model with function of Linc01010-mitogen-activated protein kinase kinase 6-programmed death-ligand 1 with breast cancer cells and natural killer cells
